Organism: Homo sapiens

Receptors in cell-cell communication lists:
NEGR1 (Neuronal growth regulator 1): listed by Cellinker (via LIANA)

Ligand: LIFR
Protein name: Leukemia inhibitory factor receptor